roxatidine acetate
organism not stated, Comparative Toxicogenomics Database, MeSH C053742

Roxatidine acetate results in decreased activity of protein:
- HRH2 (PMID 16778364)

Interactions in context:
- roxatidine acetate binds to and results in decreased activity of HRH2 protein (PMID 19486452, 21805066, 9377618)
